Organism: Homo sapiens
Assembly: Heterohexamer

Components:
- RBX1 (E3 ubiquitin-protein ligase RBX1, UniProt P62877), 2 copies
- KLHL30 (Kelch-like protein 30, UniProt Q0D2K2), 2 copies
- CUL3 (Cullin-3, UniProt Q13618), 2 copies

EC: 2.3.2.32
Reactome: R-HSA-976101
Evidence: biological system reconstruction evidence based on inference from background scientific knowledge used in manual assertion (ECO:0005547)
References: PMID 35580799, PMID 24959344, PMID 29249570

Complex: CRL3 E3 ubiquitin ligase complex, KLHL30 variant
Complex Portal accession: CPX-8150
Also called: BCR E3 ubiquitin ligase complex, KLHL30 variant; CRL3-KLHL30 complex

E3 ubiquitin ligase which catalyzes the transfer of ubiquitin from an E2 enzyme to a substrate bound to a substrate receptor by promoting the formation of an isopeptide bond between the Ub carboxy-terminus and specific lysine side chains on the substrate.

Properties: The cullin protein (CUL3) acts as an assembly factor that provides a scaffold for assembly of a RING box-domain protein (RBX1) and a BTB (Bric-a-brac, Tramtrack, and Broad) domain-containing proteins as substrate receptor. The BTB adaptor domain dimerizes and recruits two CUL3 subunits into the CRL3 complex via an 8 amino acid N-terminal extension sequence of CUL3 which enables binding to the 3-box, a two-helix extension of the BTB domain, in a hydrophobic groove centrally located between the BTB and BACK domains of the adaptor. The BTB-containing proteins typically host a second protein-protein interaction domain, so that a single subunit functions as both adaptor and substrate-recognition module.

Gene Ontology: Cul3-RING ubiquitin ligase complex (GO:0031463); proteasome-mediated ubiquitin-dependent protein catabolic process (GO:0043161); ubiquitin protein ligase activity (GO:0061630); ubiquitin binding (GO:0043130)